Data on one enzyme class from the literature (BRENDA) (part 1 of 4)
Reaction: leukotriene C4 = leukotriene A4 + glutathione

Reaction and mechanism:
- leukotriene C4 = leukotriene A4 + glutathione (random rapid equilibrium mechanism); Homo sapiens [Gupta 1998]
- leukotriene C4 = leukotriene A4 + glutathione (the thiolate of glutathione acts as a nucleophile attacking C6 of leukotriene A4 forming a S-C6 bond, a proton is transferred from the guanidinium of Arg31 to the epoxide ring oxygen resulting in opening of the epoxide ring and stabilization of the LTC4 product complex. The tail-to-head orientation appears to be the most likely substrate orientation); Homo sapiens [MacDonald 2014]

Natural substrates and products:
- leukotriene A4 + glutathione -> leukotriene C4; Homo sapiens, Mus musculus [Niegowski 2014a, Niegowski 2014b]
- leukotriene A4 + glutathione -> leukotriene C4 (product: a cysteinyl leukotriene); Homo sapiens [MacDonald 2014]
- leukotriene C4 <=> leukotriene A4 + glutathione; Rattus norvegicus, Homo sapiens [Schroder 2003, Svartz 2003, Schroder 2005, Zaitsu 2003, Abe 2003, Mansour 2004, Lam 2003, Schmidt-Krey 2004]

Substrates and products:
- binding structure of product analogue S-hexyl GSH to the active site of the enzyme, overview; Mus musculus [Niegowski 2014b]
- 14,15-leukotriene A4 + glutathione -> ?; Homo sapiens, Cavia porcellus [Sala 1997, Izumi 1988]
- 14,15-leukotriene A4 methyl ester + glutathione -> ?; Cavia porcellus [Izumi 1988]
- leukotriene A4 + glutathione -> leukotriene C4; Homo sapiens, Mus musculus, Rattus norvegicus, Rattus norvegicus Sprague-Dawley [Serio 2007a, Serio 2007b, Strid 2008, Yang 2007, Jame 2007, Svartz 2006, Ago 2007, Martinez Molina 2007, Newcomer 2010, Rinaldo-Matthis 2010, Saino 2011, Ahmad 2016]
- leukotriene A4 + glutathione -> leukotriene C4 (glutathione-enzyme binding structure, overview; product: i.e. (5S)-hydroxy-(6R)-S-glutathionyl-7,9-trans-11,14-cis-eicosatetraenoic acid); Homo sapiens, Mus musculus [Niegowski 2014a, Niegowski 2014b]
- leukotriene A4 + glutathione -> leukotriene C4 (mechanism of leukotriene A4 binding, docking and molecular dynamics simulations using the enzyme crystal structure, PDB ID 2PNO, overview); Homo sapiens [MacDonald 2014]
- leukotriene A4 + glutathione -> leukotriene C4 + H2O; Homo sapiens, Cavia porcellus, Mus musculus, Rattus norvegicus, Bos taurus, Oryctolagus cuniculus, Ovis aries, Equus caballus [Sala 1997, Penrose 1999a, Penrose 1999b, Hevko 2002, Sjostrom 2002, Gupta 1998, Söderström 1988, Christmas 2002, Nicholson 1993, Nicholson 1992a, Abe 1988, Soederstroem 1995, Izumi 1988, Goppelt-Struebe 1995, Söderström 1992, Lam 2002, Yoshimoto 1985, Tornhamre 1998, Wu 1986, Penrose 1992, Nicholson 1992b, Soberman 1988, Soberman 1990, Sderstrm 1990, Lam 1996]
- leukotriene A4 + glutathione -> leukotriene C4 + H2O; further papers [Bach 1984, Petric 1995, Freiberg 2008, Ma 2009, Sveinbjoernsson 2008, Wetterholm 2008, Bevan 2008, Ma 2008]
- leukotriene A4 + glutathione <=> leukotriene C4; Homo sapiens [Svartz 2003, Mansour 2004, Lam 2003, Schmidt-Krey 2004]
- leukotriene A4 + glutathione <=> leukotriene C4 (free acid, 4°C, pH 7.35); Rattus norvegicus [Schroder 2003]
- leukotriene A4 + glutathione <=> leukotriene C4 (pH 7.4, room temperature); Rattus norvegicus [Schroder 2005]
- leukotriene A4 free acid + glutathione -> leukotriene C4; Rattus norvegicus [Schroder 2003]
- leukotriene A4 free acid + glutathione <=> leukotriene C4 (pH 7.4, 37°C); Rattus norvegicus [Abe 2003]
- leukotriene A4 methyl ester + glutathione -> leukotriene C4 methyl ester; Homo sapiens, Cavia porcellus [Söderström 1992, Soberman 1990, Saino 2011]
- leukotriene A4 methyl ester + glutathione -> leukotriene C4 methyl ester + H2O; Mus musculus, Cavia porcellus, Rattus norvegicus, Homo sapiens [Hevko 2002, Izumi 1988, Wu 1986, Penrose 1992, Soberman 1990, Sderstrm 1990]
- leukotriene A4 methyl ester + glutathione -> leukotriene C4 methyl ester + H2O (6.5% of the activity with leukotriene A4); Homo sapiens [Söderström 1992]
- leukotriene A4 methyl ester + glutathione <=> leukotriene C4 methyl ester (4°C, pH 7.35); Rattus norvegicus [Schroder 2003]
- leukotriene A4 methylester + glutathione <=> leukotriene C4 methylester (pH 7.4, 37°C); Rattus norvegicus [Abe 2003]
- leukotriene A5 + glutathione -> ? (37% of the activity with leukotriene A4); Homo sapiens [Söderström 1992]
- leukotriene C4 -> leukotriene A4 + glutathione; Homo sapiens [Mastalerz 2006]

Metals and ions:
- Ca2+ (stimulates); Homo sapiens [Nicholson 1992b]
- Co2+ (inhibits the enzyme); Homo sapiens [Lam 2003]
- Mg2+; Homo sapiens [Lam 2002]
- Mg2+ (30 mM, 1.8fold stimulation of partially purified enzyme); Homo sapiens [Nicholson 1992b]
- Mg2+ (augments the enzyme); Homo sapiens [Lam 2003]
- Mg2+ (enhances activity); Mus musculus [Lam 2002]

Activators (+):
- expression and activity of LTC4S is upregulated after treatment with D-galactosamine/lipopolysaccharide in a fulminant hepatic failure model; Rattus norvegicus [Ma 2008]
- 17-beta-estradiol-3-sulfate (stimulates); Rattus norvegicus [Bach 1984]
- 17-beta-estradiol-3-sulfate-17 glucuronide (stimulates); Rattus norvegicus [Bach 1984]
- A23187 (a calcium ionophore); Homo sapiens [Zaitsu 2003]
- actinomycin D (in addition to retinoic acid); Rattus norvegicus [Abe 2003]
- daunorubicin; Rattus norvegicus [Abe 2003]
- estriol-3-sulfate (stimulates); Rattus norvegicus [Bach 1984]
- leukotriene A4 (presence of leukotriene A4 results in 20fold increased LTC4S activity during differentiation of monocytic Mono Mac 6 cells, which is reduced by 80% in the presence of zymosan); Homo sapiens [Esser 2011]
- lipopolysaccharide (from Escherichia coli serotype O26:B26, increases mRNA expression in heart, brain, liver and adrenal gland); Rattus norvegicus [Schroder 2005]
- Mg2+; Homo sapiens [Lam 2003]
- mitomycin C; Rattus norvegicus [Abe 2003]
- retinoic acid; Rattus norvegicus [Abe 2003]

Inhibitors (-):
- cell treatment with ERK 1/2 specific inhibitor 1,4-diamino-2,3-dicyano-1,4-bis[2-aminophenylthio]butadiene (U0126) blocks LTC4S expression, pyrrolidine dithiocarbamate inhibits reactive oxygen species generation and NF-?B activation, which in turn blocks LTC4S expression; Rattus norvegicus [Ma 2009]
- 2-benzoyl-5-(5-[(4-chlorophenyl)(methyl)amino]pyridine-2-carbonyl)benzoic acid (i.e. TK04, competitive mode of binding versus leukotriene A4); Mus musculus [Niegowski 2014b]
- 2-benzoyl-5-[5-[(4-chlorophenyl)(methyl)amino]pyridine-2-carbonyl]benzoic acid (potent and selective inhibitor, potently inhibits cysteinyl leukotriene biosynthesis in immune cells); Homo sapiens [Kleinschmidt 2015]
- 2-methyl-5-(1-methylethyl)cyclohexa-2,5-diene-1,4-dione; Homo sapiens [Mansour 2004]
- 5-[5-[(4-chlorophenyl)(cyclopropylmethyl)amino]pyridine-2-carbonyl]-2-(4-methoxybenzoyl)benzoic acid (compound at 6 mg/kg body weight reduces LTE4 levels in peritoneal lavage fluid by 88%and significantly decreases vascular permeability in vivo. Potent and selective inhibitor, potently inhibits cysteinyl leukotriene biosynthesis in immune cells); Homo sapiens [Kleinschmidt 2015]
- 5-[5-[(4-chlorophenyl)(methyl)amino]pyridine-2-carbonyl]-2-(4-methoxybenzoyl)benzoic acid (potent and selective inhibitor, potently inhibits cysteinyl leukotriene biosynthesis in immune cells); Homo sapiens [Kleinschmidt 2015]
- 5-[5-[(4-chlorophenyl)(methyl)amino]pyridine-2-carbonyl]-2-(4-methoxybenzoyl)benzoic acid (tandem benzophenone amino pyridine inhibitor); Homo sapiens [Liening 2016]
- aspirin (blocks the STAT6-dependent interleukin-4-inducible expression of LTC4S); Homo sapiens [Steinke 2009]
- bovine serum albumin (5 mg, 45% inhibition); Rattus norvegicus [Yoshimoto 1985]
- Co2+; Homo sapiens [Nicholson 1992b, Lam 2003]
- cysteinyl-leukotriene; Rattus norvegicus [Schroder 2003]
- diethylcarbamazine (IC50: 0.05 mM); Homo sapiens [Nicholson 1992a]
- estrone-3-sulfate (IC50: 1.9 mM); Rattus norvegicus [Bach 1984]
- hexylglutathione; Rattus norvegicus [Izumi 1988]
- hexylglutathione (IC50: 1.4 mM); Cavia porcellus [Izumi 1988]
- hexylglutathione (S-hexylglutathione); Rattus norvegicus [Yoshimoto 1985]
- indomethacin (IC50: 1.0 mM); Mus musculus [Söderström 1988]
- indomethacin (poor inhibitor); Mus musculus [Sderstrm 1990]
- KCl (0.5 mM, about 25% inhibition); Homo sapiens [Nicholson 1992b]
- L-699,333 (i.e. 2,[2-[1-(4-chlorobenzyl)-4-methyl-6-[(5-phenylpyridin-2-yl)methoxy]-4,5-dihydro-1H-thiopyrano[2,3,4-c,d]indol-2-yl]ethoxy]butanoic acid, reversible, competitive against glutathione and non-competitive against leukotriene A4); Homo sapiens [Gupta 1998]
- leukotriene A4 (substrate inhibition); Homo sapiens [Gupta 1998]
- leukotriene C2 (IC50: 0.0011 mM); Homo sapiens [Nicholson 1992b]
- leukotriene C4 (IC50: 0.0021 mM, inhibits reaction with leukotriene C4 methyl ester); Cavia porcellus [Soberman 1990]
- leukotriene C4 (end product inhibition); Homo sapiens [Nicholson 1992b]
- leukotriene C4 (leukotriene C4 accumulation inhibits LTC4 synthase activity); Homo sapiens [Newcomer 2010]
- leukotriene D4; Homo sapiens [Nicholson 1992b]
- leukotriene E4; Homo sapiens [Nicholson 1992b]
- MK-0591; Rattus norvegicus [Petric 1995]
- MK-886; Homo sapiens, Mus musculus, Rattus norvegicus [Sala 1997, Hevko 2002, Schroder 2003, Lam 2003]
- MK-886 (IC50: 0.0027 mM); Homo sapiens [Lam 1996]
- MK-886 (IC50: 0.0031 mM); Mus musculus [Lam 1996]
- N-ethylmaleimide (inhibits the recombinant enzyme); Homo sapiens [Lam 2003]
- NaCl (0.5 mM, about 25% inhibition); Homo sapiens [Nicholson 1992b]
- NEM; Cavia porcellus, Homo sapiens [Lam 2002]
- NEM (IC50: 0.018 mM); Cavia porcellus [Izumi 1988]
- NEM (IC50: 0.02 mM); Homo sapiens [Nicholson 1992a]
- p-aminohippuric acid (IC50: 0.26 mM); Rattus norvegicus [Bach 1984]
- probenecid (IC50: 17 mM); Rattus norvegicus [Bach 1984]
- Rose bengal (IC50: 0.05 mM); Mus musculus [Söderström 1988, Sderstrm 1990]
- sodium nitroprusside (in hepatic ischemia-reperfusion injured rats); Rattus norvegicus [Yang 2007]
- Sulfobromophthalein (IC50: 0.06 mM); Rattus norvegicus [Bach 1984]
- Triphenyltin chloride (poor inhibitor); Mus musculus [Sderstrm 1990]
- Tumor necrosis factor alpha; Homo sapiens, Mus musculus [Serio 2007a, Serio 2007b]
- zymosan (increase in LTC4S activity during differentiation of monocytic Mono Mac 6 cells by presence of leukotriene A4 is reduced by 80% in the presence of zymosan. Treatment with Zymosan for 48 h similarly attenuates LTC4S activity of primary human monocyte-derived macrophages and dendritic cells); Homo sapiens [Esser 2011]

Ki:
- 0.000037 mM for 2-benzoyl-5-(5-[(4-chlorophenyl)(methyl)amino]pyridine-2-carbonyl)benzoic acid (pH 7.8, temperature not specified in the publication, recombinant enzyme); Mus musculus [Niegowski 2014b]
- 0.00036 mM for leukotriene C2; Homo sapiens [Nicholson 1992b]
- 0.0023 mM for leukotriene A4 (pH 7.4, 25°C); Homo sapiens [Gupta 1998]
- 0.01 mM for 2-methyl-5-(1-methylethyl)cyclohexa-2,5-diene-1,4-dione (IC50 value); Homo sapiens [Mansour 2004]

Enzyme: EC 4.4.1.20: leukotriene-C4 synthase.
Class: Lyases > Carbon-sulfur lyases > Carbon-sulfur lyases (only sub-subclass identified to date)
Synonyms: (7E,9E,11Z,14Z)-(5S,6S)-5,6-epoxyicosa-7,9,11,14-tetraenoate:glutathione leukotriene-transferase (epoxide-ring-opening), EC 2.5.1.37, leukotriene A4:glutathione S-leukotrienyltransferase, leukotriene C4 synthase, leukotriene C4 synthetase, LT C4 synthase, LTC4 synthase, LTC4 synthetase, LTC4S, LTCS, synthase, leukotriene C4
BRENDA pathways: arachidonic acid metabolism
KEGG pathways: Arachidonic acid metabolism
MetaCyc pathways: arachidonate metabolites biosynthesis; leukotriene biosynthesis; peptido-conjugates in tissue regeneration biosynthesis
Protein:
- Homo sapiens, Cavia porcellus, Mus musculus, Rattus norvegicus, Bos taurus, Equus caballus, Oryctolagus cuniculus, Ovis aries [Sala 1997, Penrose 1999a, Penrose 1999b, Hevko 2002, Sjostrom 2002, Gupta 1998, Söderström 1988, Christmas 2002, Nicholson 1993, Nicholson 1992a, Abe 1988, Soederstroem 1995, Izumi 1988, Goppelt-Struebe 1995, Söderström 1992, Lam 2002, Yoshimoto 1985, Tornhamre 1998, Wu 1986, Penrose 1992, Nicholson 1992b, Soberman 1988, Soberman 1990, Sderstrm 1990, Lam 1996]
- further papers [Bach 1984, Petric 1995, Schroder 2005, Abe 2003, Freiberg 2008, Ma 2009, Sveinbjoernsson 2008, Wetterholm 2008, Bevan 2008, Ma 2008, Sanchez-Borges 2009, Zhao 2010, Esser 2011, Freiberg 2010, MacDonald 2014]
- Sprague-Dawley; Rattus norvegicus, Rattus norvegicus Sprague-Dawley [Yang 2007]
- no activity in platelets; no activity in Sus scrofa [Tornhamre 1998]
- patients with abdominal aortic aneurysm; Homo sapiens [Di Gennaro 2010]
- A0A219VGM9 (bifunctional enzyme, acts as glutathione transferase and LTC4 synthase); Apostichopus japonicus [Zhang 2017]
- Ltc4s (G3V6E6); Rattus norvegicus [Hong 2016]
- LTC4S (Q16873); Homo sapiens [Svartz 2003, Yoshikawa 2005, Zaitsu 2003, Mansour 2004, Mandal 2004, Lam 2003, Schmidt-Krey 2004, Serio 2007a, Mastalerz 2006, Jame 2007, Svartz 2006, Ago 2007, Martinez Molina 2007, Strid 2009, Westergren 2009, Steinke 2009, Newcomer 2010, Freiberg 2009, Rinaldo-Matthis 2010, Saino 2011, Niegowski 2014a, Liening 2016, Ahmad 2016, Kleinschmidt 2015]
- Ltc4s (Q60860); Mus musculus [Shimada 2005, Serio 2007b, Strid 2008, Niegowski 2014b]
- Ltc4s (Q925U2); Rattus norvegicus [Schroder 2003]
- Ltc4s (Q925U2) (male Sprague Dawley rats); Rattus norvegicus [Okubo 2010]

References:
[Sala 1997] Sala, A.; Garcia, M.; Zarini, S.; Rossi, J.C.; Folco, G.; Durand, T. 14,15-dehydroleukotriene A4: a specific substrate for leukotriene C4 synthase (1997), Biochem. J., 328, 225-229.
[Penrose 1999a] Penrose, J.F. LTC4 synthase: Enzymology, biochemistry, and molecular characterization (1999), Clin. Rev. Allergy Immunol., 17, 133-152.
[Penrose 1999b] Penrose, J.F.; Austen, K.F. The biochemical, molecular, and genomic aspects of leukotriene C4 synthase (1999), Proc. Assoc. Am. Phys., 111, 537-546.
[Hevko 2002] Hevko, J.M.; Murphy, R.C. Formation of murine macrophage-derived 5-oxo-7-glutathionyl-8,11,14-eicosatrienoic acid (FOG7) is catalyzed by leukotriene C4 synthase (2002), J. Biol. Chem., 277, 7037-7043.
[Sjostrom 2002] Sjostrom, M.; Jakobsson, P.J.; Juremalm, M.; Ahmed, A.; Nilsson, G.; Macchia, L.; Haeggstrom, J.Z. Human mast cells express two leukotriene C4 synthase isoenzymes and the CysLT1 receptor (2002), Biochim. Biophys. Acta, 1583, 53-62.
[Gupta 1998] Gupta, N.; Gresser, M.J.; Ford-Hutchinson, A.W. Kinetic mechanism of glutathione conjugation to leukotriene A4 by leukotriene C4 synthase (1998), Biochim. Biophys. Acta, 1391, 157-168.
[Söderström 1988] Söderström, M.; Hammarström, S.; Mannervik, B. Leukotriene C synthase in mouse mastocytoma cells. An enzyme distinct from cytosolic and microsomal glutathione transferases (1988), Biochem. J., 250, 713-718.
[Christmas 2002] Christmas, P.; Weber, B.M.; McKee, M.; Brown, D.; Soberman, R.J. Membrane localization and topology of leukotriene C4 synthase (2002), J. Biol. Chem., 277, 28902-28908.
[Nicholson 1993] Nicholson, D.W.; Ali, A.; Vaillancourt, J.P.; Calaycay, J.R.; Mumford, R.A.; Zamboni, R.J.; Ford-Hutchinson, A.W. Purification to homogeneity and the N-terminal sequence of human leukotriene C4 synthase: a homodimeric glutathione S-transferase composed of 18-kDa subunits (1993), Proc. Natl. Acad. Sci. USA, 90, 2015-2019.
[Nicholson 1992a] Nicholson, D.W.; Ali, A.; Klemba, M.W.; Munday, N.A.; Zamboni, R.J.; Ford-Hutchinson, A.W. Human leukotriene C4 synthase expression in dimethyl sulfoxide-differentiated U937 cells (1992), J. Biol. Chem., 267, 17849-17857.
[Abe 1988] Abe, M.; Hugli, T.E. Characterization of leukotriene C4 synthetase in mouse peritoneal exudate cells (1988), Biochim. Biophys. Acta, 959, 386-398.
[Soederstroem 1995] Soederstroem, M.; Morgenstern, R.; Hammarstroem, S. Protein-protein interaction affinity chromatography of leukotriene C4 synthase (1995), Protein Expr. Purif., 6, 352-356.
[Izumi 1988] Izumi, T.; Honda, Z.; Ohishi, N.; Kitamura, S.; Tsuchida, S.; Sato, K.; Shimizu, T.; Seyama, Y. Solubilization and partial purification of leukotriene C4 synthase from guinea-pig lung: a microsomal enzyme with high specificity towards 5,6-epoxide leukotriene A4 (1988), Biochim. Biophys. Acta, 959, 305-315.
[Goppelt-Struebe 1995] Goppelt-Struebe, M. Two step purification of human and murine leukotriene C4 synthase (1995), Biochim. Biophys. Acta, 1256, 257-261.
[Söderström 1992] Söderström, M.; Mannervik, B.; Garkov, V.; Hammarström, S. On the nature of leukotriene C4 synthase in human platelets (1992), Arch. Biochem. Biophys., 294, 70-74.
[Lam 2002] Lam, B.K.; Frank Austen, K. Leukotriene C4 synthase: a pivotal enzyme in cellular biosynthesis of the cysteinyl leukotrienes (2002), Prostaglandins Other Lipid Mediat., 68-69, 511-520.
[Yoshimoto 1985] Yoshimoto, T.; Soberman, R.J.; Lewis, R.A.; Austen, K.F. Isolation and characterization of leukotriene C4 synthetase of rat basophilic leukemia cells (1985), Proc. Natl. Acad. Sci. USA, 82, 8399-8403.
[Tornhamre 1998] Tornhamre, S.; Sjolinder, M.; Lindberg, A.; Ericsson, I.; Nasman-Glaser, B.; Griffiths, W.J.; Lindgren, J.A. Demonstration of leukotriene-C4 synthase in platelets and species distribution of the enzyme activity (1998), Eur. J. Biochem., 251, 227-235.
[Wu 1986] Wu, C. Conversion of leukotrienes A4 to C4 in cell-free systems (1986), Biochem. Biophys. Res. Commun., 134, 85-92.
[Penrose 1992] Penrose, J.F.; Gagnon, L.; Goppelt-Struebe, M.; Myers, P.; Lam, B.K.; Jack, R.M.; Austen, K.F.; Soberman, R.J. Purification of human leukotriene C4 synthase (1992), Proc. Natl. Acad. Sci. USA, 89, 11603-11606.
[Nicholson 1992b] Nicholson, D.W.; Klemba, M.W.; Rasper, D.M.; Metters, K.M.; Zamboni, R.J. Purification of human leukotriene C4 synthase from dimethylsulfoxide-differentiated U937 cells (1992), Eur. J. Biochem., 209, 725-734.
[Soberman 1988] Soberman, R.J.; Yoshimoto, T. Leukotriene C4 synthase from rat basophilic leukemia cell microsomes (1988), Methods Enzymol., 163, 353-357.
[Soberman 1990] Soberman, R.J. Purification and properties of leukotriene C4 synthase from guinea pig lung microsomes (1990), Methods Enzymol., 187, 335-337.
[Sderstrm 1990] Sderstrm, M.; Mannervik, B.; Mammarstrm, S. Leukotriene C4 synthase: characterization in mouse mastocytoma cells (1990), Methods Enzymol., 187, 306-312.
[Lam 1996] Lam, B.K.; Penrose, J.F.; Rokach, J.; Xu, K.; Baldasaro, M.H.; Austen, K.F. Molecular cloning, expression and characterization of mouse leukotriene C4 synthase (1996), Eur. J. Biochem., 238, 606-612.
[Bach 1984] Bach, M.K.; Brashler, J.R.; Morton, D.R. Solubilization and characterization of the leukotriene C4 synthetase of rat basophil leukemia cells: a novel, particulate glutathione S-transferase (1984), Arch. Biochem. Biophys., 230, 455-465.
[Petric 1995] Petric, R.; Nicholson, D.W.; Ford-Hutchinson, A.W. Renal leukotriene C4 synthase: characterization, partial purification and alterations in experimental glomerulonephritis (1995), Biochim. Biophys. Acta, 1254, 207-215.
[Schroder 2003] Schroder, O.; Sjostrom, M.; Qiu, H.; Stein, J.; Jakobsson, P.J.; Haeggstrom, J.Z. Molecular and catalytic properties of three rat leukotriene C4 synthase homologs (2003), Biochem. Biophys. Res. Commun., 312, 271-276.
[Svartz 2003] Svartz, J.; Blomgran, R.; Hammarstrom, S.; Soderstrom, M. Leukotriene C4 synthase homo-oligomers detected in living cells by bioluminescence resonance energy transfer (2003), Biochim. Biophys. Acta, 1633, 90-95.
[Schroder 2005] Schroder, O.; Sjostrom, M.; Qiu, H.; Jakobsson, P.J.; Haeggstrom, J.Z. Microsomal glutathione S-transferases: selective up-regulation of leukotriene C4 synthase during lipopolysaccharide-induced pyresis (2005), Cell. Mol. Life Sci., 62, 87-94.
[Yoshikawa 2005] Yoshikawa, K.; Matsui, E.; Kaneko, H.; Fukao, T.; Inoue, R.; Teramoto, T.; Shinoda, S.; Fukutomi, O.; Aoki, M.; Kasahara, K.; Kondo, N. A novel single-nucleotide substitution, Glu 4 Lys, in the leukotriene C4 synthase gene associated with allergic diseases (2005), Int. J. Mol. Med., 16, 827-831.
[Zaitsu 2003] Zaitsu, M.; Hamasaki, Y.; Matsuo, M.; Ichimaru, T.; Fujita, I.; Ishii, E. Leukotriene synthesis is increased by transcriptional up-regulation of 5-lipoxygenase, leukotriene A4 hydrolase, and leukotriene C4 synthase in asthmatic children (2003), J. Asthma, 40, 147-154.
[Abe 2003] Abe, M.; Shibata, K.; Urata, H.; Sakata, N.; Katsuragi, T. Induction of leukotriene C4 synthase after the differentiation of rat basophilic leukemia cells with retinoic acid and a low dose of actinomycin D and its suppression with methylprednisolone (2003), J. Cell. Physiol., 196, 154-164.
[Mansour 2004] Mansour, M.; Tornhamre, S. Inhibition of 5-lipoxygenase and leukotriene C4 synthase in human blood cells by thymoquinone (2004), J. Enzyme Inhib. Med. Chem., 19, 431-436.
[Shimada 2005] Shimada, A.; Satoh, M.; Chiba, Y.; Saitoh, Y.; Kawamura, N.; Keino, H.; Hosokawa, M.; Shimizu, T. Highly selective localization of leukotriene C4 synthase in hypothalamic and extrahypothalamic vasopressin systems of mouse brain (2005), Neuroscience, 131, 683-689.
[Mandal 2004] Mandal, A.K.; Skoch, J.; Bacskai, B.J.; Hyman, B.T.; Christmas, P.; Miller, D.; Yamin, T.t.D.; Xu, S.; Wisniewski, D.; Evans, J.F.; Soberman, R.J. The membrane organization of leukotriene synthesis (2004), Proc. Natl. Acad. Sci. USA, 101, 6587-6592.
[Lam 2003] Lam, B.K. Leukotriene C4 synthase (2003), Prostaglandins Leukot. Essent. Fatty Acids, 69, 111-116.
[Schmidt-Krey 2004] Schmidt-Krey, I.; Kanaoka, Y.; Mills, D.J.; Irikura, D.; Haase, W.; Lam, B.K.; Austen, K.F.; Kuehlbrandt, W. Human leukotriene C4 synthase at 4.5.ANG. resolution in projection (2004), Structure, 12, 2009-2014.
[Serio 2007a] Serio, K.J.; Luo, C.; Luo, L.; Mao, J.T. TNF-alpha downregulates the leukotriene C4 synthase gene in mononuclear phagocytes (2007), Am. J. Physiol., 292, L215-L222.
[Serio 2007b] Serio, K.J.; Luo, C.; Luo, L.; Mao, J.T. TNF-alpha downregulates the leukotriene C4 synthase gene in mononuclear phagocytes (2007), Am. J. Physiol. Lung Cell Mol. Physiol., 292, L215-L222.
[Strid 2008] Strid, T.; Soederstroem, M.; Hammarstroem, S. Leukotriene C4 synthase promoter driven expression of GFP reveals cell specificity (2008), Biochem. Biophys. Res. Commun., 366, 80-85.
[Yang 2007] Yang, S.L.; Lou, Y.J. Sodium nitroprusside decreased leukotriene C4 generation by inhibiting leukotriene C4 synthase expression and activity in hepatic ischemia-reperfusion injured rats (2007), Biochem. Pharmacol., 73, 724-735.
[Mastalerz 2006] Mastalerz, L.; Setkowicz, M.; Sanak, M.; Rybarczyk, H.; Szczeklik, A. Familial aggregation of aspirin-induced urticaria and leukotriene C synthase allelic variant (2006), Br. J. Dermatol., 154, 256-260.
[Jame 2007] Jame, A.J.; Lackie, P.M.; Cazaly, A.M.; Sayers, I.; Penrose, J.F.; Holgate, S.T.; Sampson, A.P. Human bronchial epithelial cells express an active and inducible biosynthetic pathway for leukotrienes B4 and C4 (2007), Clin. Exp. Allergy, 37, 880-892.
[Svartz 2006] Svartz, J.; Hallin, E.; Shi, Y.; Soederstroem, M.; Hammarstroem, S. Identification of regions of leukotriene C4 synthase which direct the enzyme to its nuclear envelope localization (2006), J. Cell. Biochem., 98, 1517-1527.
[Ago 2007] Ago, H.; Kanaoka, Y.; Irikura, D.; Lam, B.K.; Shimamura, T.; Austen, K.F.; Miyano, M. Crystal structure of a human membrane protein involved in cysteinyl leukotriene biosynthesis (2007), Nature, 448, 609-612.
[Martinez Molina 2007] Martinez Molina, D.; Wetterholm, A.; Kohl, A.; McCarthy, A.A.; Niegowski, D.; Ohlson, E.; Hammarberg, T.; Eshaghi, S.; Haeggstroem, J.Z.; Nordlund, P. Structural basis for synthesis of inflammatory mediators by human leukotriene C4 synthase (2007), Nature, 448, 613-616.
[Freiberg 2008] Freiberg, J.J.; Tybjaerg-Hansen, A.; Sillesen, H.; Jensen, G.B.; Nordestgaard, B.G. Promotor polymorphisms in leukotriene C4 synthase and risk of ischemic cerebrovascular disease (2008), Arterioscler. Thromb. Vasc. Biol., 28, 990-996.
[Ma 2009] Ma, K.; Zhang, Y.; Zhu, D.; Lou, Y. Protective effects of asiatic acid against D-galactosamine/lipopolysaccharide-induced hepatotoxicity in hepatocytes and kupffer cells co-cultured system via redox-regulated leukotriene C4 synthase expression pathway (2009), Eur. J. Pharmacol., 603, 98-107.
[Sveinbjoernsson 2008] Sveinbjoernsson, B.; Rasmuson, A.; Baryawno, N.; Wan, M.; Pettersen, I.; Ponthan, F.; Orrego, A.; Haeggstroem, J.Z.; Johnsen, J.I.; Kogner, P. Expression of enzymes and receptors of the leukotriene pathway in human neuroblastoma promotes tumor survival and provides a target for therapy (2008), FASEB J., 22, 3525-3536.
[Wetterholm 2008] Wetterholm, A.; Martinez Molina, D.; Nordlund, P.; Eshaghi, S.; Haeggstroem, J.Z. High-level expression, purification, and crystallization of recombinant rat leukotriene C4 synthase from the yeast Pichia pastoris (2008), Protein Expr. Purif., 60, 1-6.
[Bevan 2008] Bevan, S.; Dichgans, M.; Wiechmann, H.E.; Gschwendtner, A.; Meitinger, T.; Markus, H.S. Genetic variation in members of the leukotriene biosynthesis pathway confer an increased risk of ischemic stroke: a replication study in two independent populations (2008), Stroke, 39, 1109-1114.
[Ma 2008] Ma, K.F.; Yang, H.Y.; Chen, Z.; Qi, L.Y.; Zhu, D.Y.; Lou, Y.J. Enhanced expressions and activations of leukotriene C4 synthesis enzymes in D-galactosamine/lipopolysaccharide-induced rat fulminant hepatic failure model (2008), World J. Gastroenterol., 14, 2748-2756.
[Strid 2009] Strid, T.; Svartz, J.; Franck, N.; Hallin, E.; Ingelsson, B.; Soederstroem, M.; Hammarstroem, S. Distinct parts of leukotriene C(4) synthase interact with 5-lipoxygenase and 5-lipoxygenase activating protein (2009), Biochem. Biophys. Res. Commun., 381, 518-522.
[Westergren 2009] Westergren, V.S.; Wilson, S.J.; Penrose, J.F.; Howarth, P.H.; Sampson, A.P. Nasal mucosal expression of the leukotriene and prostanoid pathways in seasonal and perennial allergic rhinitis (2009), Clin. Exp. Allergy, 39, 820-828.
[Okubo 2010] Okubo, M.; Yamanaka, H.; Kobayashi, K.; Noguchi, K. Leukotriene synthases and the receptors induced by peripheral nerve injury in the spinal cord contribute to the generation of neuropathic pain (2010), Glia, 58, 599-610.
[Steinke 2009] Steinke, J.W.; Culp, J.A.; Kropf, E.; Borish, L. Modulation by aspirin of nuclear phospho-signal transducer and activator of transcription 6 expression: Possible role in therapeutic benefit associated with aspirin desensitization (2009), J. Allergy Clin. Immunol., 124, 724-730.
[Newcomer 2010] Newcomer, M.E.; Gilbert, N.C. Location, location, location: compartmentalization of early events in leukotriene biosynthesis (2010), J. Biol. Chem., 285, 25109-25114.
[Sanchez-Borges 2009] Sanchez-Borges, M.; Acevedo, N.; Vergara, C.; Jimenez, S.; Zabner-Oziel, P.; Monzon, A.; Caraballo, L. The A-444C polymorphism in the leukotriene C4 synthase gene is associated with aspirin-induced urticaria (2009), J. Investig. Allergol. Clin. Immunol., 19, 375-382.
[Freiberg 2009] Freiberg, J.J.; Dahl, M.; Tybjaerg-Hansen, A.; Grande, P.; Nordestgaard, B.G. Leukotriene C4 synthase and ischemic cardiovascular disease and obstructive pulmonary disease in 13,000 individuals (2009), J. Mol. Cell. Cardiol., 46, 579-586.
[Zhao 2010] Zhao, G.; Johnson, M.C.; Schnell, J.R.; Kanaoka, Y.; Haase, W.; Irikura, D.; Lam, B.K.; Schmidt-Krey, I. Two-dimensional crystallization conditions of human leukotriene C4 synthase requiring adjustment of a particularly large combination of specific parameters (2010), J. Struct. Biol., 169, 450-454.
[Esser 2011] Esser, J.; Gehrmann, U.; Salvado, M.D.; Wetterholm, A.; Haeggstroem, J.Z.; Samuelsson, B.; Gabrielsson, S.; Scheynius, A.; Radmark, O. Zymosan suppresses leukotriene C4 synthase activity in differentiating monocytes: antagonism by aspirin and protein kinase inhibitors (2011), FASEB J., 25, 1417-1427.
[Rinaldo-Matthis 2010] Rinaldo-Matthis, A.; Wetterholm, A.; Martinez Molina, D.; Holm, J.; Niegowski, D.; Ohlson, E.; Nordlund, P.; Morgenstern, R.; Haeggstroem, J.Z. Arginine 104 is a key catalytic residue in leukotriene C4 synthase (2010), J. Biol. Chem., 285, 40771-40776.
[Saino 2011] Saino, H.; Ukita, Y.; Ago, H.; Irikura, D.; Nisawa, A.; Ueno, G.; Yamamoto, M.; Kanaoka, Y.; Lam, B.K.; Austen, K.F.; Miyano, M. The catalytic architecture of leukotriene C4 synthase with two arginine residues (2011), J. Biol. Chem., 286, 16392-16401.
[Freiberg 2010] Freiberg, J.J.; Tybjaerg-Hansen, A.; Nordestgaard, B.G. Novel mutations in leukotriene C4 synthase and risk of cardiovascular disease based on genotypes from 50,000 individuals (2010), J. Thromb. Haemost., 8, 1694-1701.
[Di Gennaro 2010] Di Gennaro, A.; Wagsaeter, D.; Maeyraenpaeae, M.I.; Gabrielsen, A.; Swedenborg, J.; Hamsten, A.; Samuelsson, B.; Eriksson, P.; Haeggstroem, J.Z. Increased expression of leukotriene C4 synthase and predominant formation of cysteinyl-leukotrienes in human abdominal aortic aneurysm (2010), Proc. Natl. Acad. Sci. USA, 107, 21093-21097.
[Niegowski 2014a] Niegowski, D.; Kleinschmidt, T.; Olsson, U.; Ahmad, S.; Rinaldo-Matthis, A.; Haeggstroem, J.Z. Crystal structures of leukotriene C4 synthase in complex with product analogs: implications for the enzyme mechanism (2014), J. Biol. Chem., 289, 5199-5207.
[MacDonald 2014] MacDonald, C.A.; Bushnell, E.A.; Gauld, J.W.; Boyd, R.J. The catalytic formation of leukotriene C4: a critical step in inflammatory processes (2014), Phys. Chem. Chem. Phys., 16, 16284-16289.
[Niegowski 2014b] Niegowski, D.; Kleinschmidt, T.; Ahmad, S.; Qureshi, A.A.; Marback, M.; Rinaldo-Matthis, A.; Haeggstroem, J.Z. Structure and inhibition of mouse leukotriene C4 synthase (2014), PLoS ONE, 9, e96763.
[Liening 2016] Liening, S.; Scriba, G.K.; Rummler, S.; Weinigel, C.; Kleinschmidt, T.K.; Haeggstroem, J.Z.; Werz, O.; Garscha, U. Development of smart cell-free and cell-based assay systems for investigation of leukotriene C4 synthase activity and evaluation of inhibitors (2016), Biochim. Biophys. Acta, 1861, 1605-1613 .
[Hong 2016] Hong, F.F.; Wang, Y.F.; Liu, H.; Yang, M.W.; Yang, S.L. V-PYRRO/NO downregulates mRNA expression levels of leukotriene C4 synthase during hepatic ischemia reperfusion injury in rats via inhibition of the nuclear factor-kappaB activation pathway (2016), Biomed. Rep., 4, 112-116 .
[Ahmad 2016] Ahmad, S.; Ytterberg, A.J.; Thulasingam, M.; Tholander, F.; Bergman, T.; Zubarev, R.; Wetterholm, A.; Rinaldo-Matthis, A.; Haeggstroem, J.Z. Phosphorylation of leukotriene C4 synthase at serine 36 impairs catalytic activity (2016), J. Biol. Chem., 291, 18410-18418 .
[Kleinschmidt 2015] Kleinschmidt, T.K.; Haraldsson, M.; Basavarajappa, D.; Lundeberg, E.; Thulasingam, M.; Ekoff, M.; Fauland, A.; Lehmann, C.; Kahnt, A.S.; Lindbom, L.; Haeggstroem, J.Z. Tandem benzophenone amino pyridines, potent and selective inhibitors of human leukotriene C4 synthase (2015), J. Pharmacol. Exp. Ther., 355, 108-116 .
[Zhang 2017] Zhang, Z.; Lv, Z.; Wei, Z.; Li, C.; Shao, Y.; Zhang, W.; Zhao, X.; Xiong, J. Microsomal glutathione transferase 2 modulates LTC4 synthesis and ROS production in Apostichopus japonicus (2017), Mol. Immunol., 91, 114-122 .